Na+-exporting diphosphatase
EC 7.2.3.1
Class: Translocases > Catalysing the translocation of inorganic cations
Systematic name: diphosphate phosphohydrolase (Na+-transporting)
Also called: Na+-translocating membrane pyrophosphatase; sodium-translocating pyrophosphatase

Reaction:
- diphosphate + H2O + Na+[side 1] = 2 phosphate + Na+[side 2]

Substrates:
- diphosphate; H2O; Na+[side 1]

Products:
- phosphate; Na+[side 2]

Comment:
- Requires Na+ and K+. This enzyme, found in some bacteria and archaea, couples the energy from diphosphate hydrolysis to active sodium translocation across the membrane. The enzyme is electrogenic, as the Na+ transport results in generation of a positive potential in the inner side of the membrane.

Orthologs:
- K(+)-stimulated pyrophosphate-energized sodium pump (hppA, K15987)

History:
- EC 7.2.3.1 created 2021 as EC 7.1.3.2, transferred 2022 to EC 7.2.3.1

References:
- Belogurov GA et al. Membrane-bound pyrophosphatase of Thermotoga maritima requires sodium for activity. Biochemistry 44:2088-96 (2005) PMID:15697234
- Malinen AM et al. Na+-pyrophosphatase: a novel primary sodium pump. Biochemistry 46:8872-8 (2007) PMID:17605473
- Luoto HH et al. Na+-translocating membrane pyrophosphatases are widespread in the microbial world and evolutionarily precede H+-translocating pyrophosphatases. J Biol Chem 286:21633-42 (2011) PMID:21527638
